Reaction: diphosphate (MNXM11) + FAD (MNXM1364149) = FMN (MNXM1364148) + 4 H(+) (MNXM1) + ATP (MNXM3)
Mass and charge balanced.
Compounds:
- diphosphate (MNXM11; chebi:33019), HO7P2, charge -3, SMILES [H]OP(=O)([O-])OP(=O)([O-])[O-]
- FAD (MNXM1364149; chebi:57692), C27H33N9O15P2, charge 0, SMILES CC1=CC2=C(C=C1C)N(C[C@H](O)[C@H](O)[C@H](O)COP(=O)(O)OP(=O)(O)OC[C@H]1O[C@@H](N3C=NC4=C3N=CN=C4N)[C@H](O)[C@@H]1O)C1=NC(=O)NC(=O)C1=N2
- FMN (MNXM1364148; chebi:58210), C17H18N4O9P, charge -3, SMILES CC1=C(C)C=C2C(=C1)N=C1C(=O)[N-]C(=O)N=C1N2C[C@H](O)[C@H](O)[C@H](O)COP(=O)([O-])[O-]
- H(+) (MNXM1; mnx:PROTON), H, charge 1, SMILES [H+]
- ATP (MNXM3; chebi:30616), C10H12N5O13P3, charge -4, SMILES NC1=NC=NC2=C1N=CN2[C@@H]1O[C@H](COP(=O)([O-])OP(=O)([O-])OP(=O)([O-])[O-])[C@@H](O)[C@H]1O

The same reaction in each source database:
- MetaCyc: FMN + ATP + H+ <=> FAD + diphosphate
- Rhea: FMN + ATP + H(+) = FAD + diphosphate

Names: FAD synthase
EC numbers: 2.7.7.2 (FAD synthase)
Source identifiers: MetaCyc FADSYN-RXN, Rhea 17237
MetaNetX MNXR198815
